Regulon: Pden_3389 regulon
Organism: Jannaschia sp. CCS1
Source: RegPrecise 3
Regulator type: Transcription factor
Size: 7 genes in 2 operons
Method: comparative genomics reconstruction; positions are relative to the first gene's start codon
Biological process: Glycolate utilization; Lactate utilization
Regulator family: GntR/Others
Regulator locus tag: Jann_1164
Regulog: Pden_3389 - Rhodobacterales

Regulated operons:
- sgaA-tctC-tctB-tctA. Site: CGATTGTATGCATAAT at -83 (score 4.2). Genes: sgaA (Jann_1162): Serine--glyoxylate aminotransferase (EC 2.6.1.45); tctC (Jann_1161): Tricarboxylate transport protein TctC, periplasmic binding subunit; tctB (Jann_1160): Tricarboxylate transport protein TctB, small permease component; tctA (Jann_1159): Tricarboxylate transport membrane protein TctA, large permease component.
- dld2-Pden_3389-Jann_1165. Site: ATTATGCATACAATCG at -58 (score 4.2). Genes: dld2 (Jann_1163): D-lactate dehydrogenase, alternative; Pden_3389 (Jann_1164): Transcriptional regulator associated with tricarboxylic transport, GntR family; Jann_1165: 2-keto-4-pentenoate hydratase (EC 4.2.1.-).
